Lysosome Vesicle Biogenesis
Signed pathway graph from Reactome. Organism: Homo sapiens.

Lysosome Cargo:AP-1:Beta-arrestin:Clathrin Triskelion:Vamp Complex is a complex of Lysosome Destined Cargo:AP-1:Beta-arrestin:Vamp:Clathrin Triskelion:Dynamin:Endophilin Complex, GTP
HSC70:Auxillin Complex is a complex of Lysosome Cargo:AP-1:Beta-arrestin:Clathrin Triskelion:Vamp Complex, HSC70:Auxillin Complex, ATP
AP-1 Complex is a complex of Lysosome Cargo:AP-1:Beta-arrestin:Clathrin Triskelion:Vamp Complex, HSC70:Auxillin Complex, ATP
ADP is released or formed from Lysosome Cargo:AP-1:Beta-arrestin:Clathrin Triskelion:Vamp Complex, HSC70:Auxillin Complex, ATP
Clathrin is a complex of Lysosome Cargo:AP-1:Beta-arrestin:Clathrin Triskelion:Vamp Complex, HSC70:Auxillin Complex, ATP
ARRB1 is released or formed from Lysosome Cargo:AP-1:Beta-arrestin:Clathrin Triskelion:Vamp Complex, HSC70:Auxillin Complex, ATP
Lysosome Destined Cargo:AP-1:Arf1-GTP:beta-Arrestin-1:Vamp Complex is a complex of ARRB1, AP-1 Complex, Arf1-GTP
SH3GL2 is released or formed from Lysosome Destined Cargo:AP-1:Beta-arrestin:Vamp:Clathrin Triskelion:Dynamin:Endophilin Complex, GTP
Lysosome Destined Cargo:AP-1:Beta-arrestin:Vamp:Clathrin Triskelion:Dynamin:Endophilin Complex is a complex of UniProt:P50570-1 DNM2, Clathrin, Lysosome Destined Cargo:AP-1:Arf1-GTP:beta-Arrestin-1:Vamp Complex, SH3GL2
GDP is released or formed from Lysosome Destined Cargo:AP-1:Beta-arrestin:Vamp:Clathrin Triskelion:Dynamin:Endophilin Complex, GTP
UniProt:P50570-1 DNM2 is released or formed from Lysosome Destined Cargo:AP-1:Beta-arrestin:Vamp:Clathrin Triskelion:Dynamin:Endophilin Complex, GTP
phosphate is released or formed from Lysosome Cargo:AP-1:Beta-arrestin:Clathrin Triskelion:Vamp Complex, HSC70:Auxillin Complex, ATP, Lysosome Destined Cargo:AP-1:Beta-arrestin:Vamp:Clathrin Triskelion:Dynamin:Endophilin Complex, GTP, UniProt:P50570-1 DNM2, Clathrin, Lysosome Destined Cargo:AP-1:Arf1-GTP:beta-Arrestin-1:Vamp Complex, SH3GL2
Arf1-GDP is a complex of UniProt:P50570-1 DNM2, Clathrin, Lysosome Destined Cargo:AP-1:Arf1-GTP:beta-Arrestin-1:Vamp Complex, SH3GL2

Genes (3): ARRB1, DNM2, SH3GL2